bafilomycin A
Mus musculus, Comparative Toxicogenomics Database, MeSH C057620

Bafilomycin A results in increased expression of protein modified form:
- Map1lc3b (PMID 32512069)

Bafilomycin A results in increased expression of protein:
- Sqstm1 (PMID 27246695)

Interactions in context:
- bafilomycin A inhibits the reaction [Arsenic results in increased activity of CTSB protein] (PMID 36117518)
- bafilomycin A inhibits the reaction [Lipopolysaccharides results in increased expression of IL6 protein] (PMID 24849676)
- bafilomycin A promotes the reaction [Paraquat results in increased expression of MAP1LC3B protein] (PMID 27246695)
- TLR4 protein affects the reaction [bafilomycin A promotes the reaction [Paraquat results in increased expression of MAP1LC3B protein]] (PMID 27246695)
- bafilomycin A promotes the reaction [Paraquat results in increased expression of SQSTM1 protein] (PMID 27246695)

Effects on cell and tissue processes:
- bafilomycin A inhibits the reaction [Lipopolysaccharides results in increased ATP biosynthetic process], in Kupffer Cells, Cell Line (PMID 24849676)
- bafilomycin A inhibits the reaction [Arsenic results in increased negative regulation of lysosomal membrane permeability], in Hepatocytes, Cells, Cultured, Lysosomes (PMID 36117518)
- bafilomycin A results in decreased positive regulation of autophagosome maturation, in NIH 3T3 Cells (PMID 23589329)
- bafilomycin A inhibits the reaction [[Arsenic results in increased reactive oxygen species metabolic process] which results in increased abundance of Reactive Oxygen Species], in Hepatocytes, Cells, Cultured, Intracellular Space (PMID 36117518)
